Pathway figure: PI3K-AKT network at the interface of oncogenic signalling and cancer metabolism
Paper: The PI3K-AKT network at the interface of oncogenic signalling and cancer metabolism. Gerta Hoxhaj, et al. Nat Rev Cancer. ;20(2):74-88. PMC7314312, F5
Text mining of the figure suggests these Homo sapiens genes: IDH1, G6PD, NADK, ACLY, FASN, NDP, DHFR
Text mining of the figure suggests these Mus musculus genes: Idh1, Nadk, Acly, Fasn, Ndp, Dhfr

Caption: NADPH serves as a major electron donor for reductive biosynthesis and defence against ROS, reactions that yield its oxidized form, NADP+. In the cytosol, NADPH can be regenerated from NADP+ through reactions involving two enzymes of the oxidative PPP (G6PD and PGD), isocitrate dehydrogenase 1 (IDH1) and malic enzyme (ME). Downstream of AKT and mTORC1, SREBP induces expression of these enzymes to enhance NADPH production. AKT-mediated phosphorylation of NADK serves to boost NADP+ abundance to further enhance the production of NADPH through these redox reactions. Many cellular reactions consume a large quantity of NADPH as reducing power. NADPH is required for key reactions in the biosynthesis of macromolecules, including fatty acid synthase (FASN) to produce palmitate, ribonucleotide reductase (RNR) to convert ribonucleotide diphosphates (NDPs) into deoxyribonucleotide diphosphates (dNDPs), dihydrofolate reductase (DHFR) for tetrahydrofolate synthesis, and the proline synthesis enzymes pyrroline-5-carboxylate (P5C) synthase (P5CS) and pyrroline-5-carboxylate reductase (P5CR). NADPH also serves as essential reducing power for antioxidant enzymes including glutathione reductase (GR), which reduces the oxidized glutathione disulfide (GSSG) to glutathione (GSH), and thioredoxin reductase (TrxR), which transfers electrons from NADPH to reduce thioredoxin for subsequent reduction of oxidized cysteines.ROS, reactive oxygen species; PPP, pentose phosphate pathway; NADPH, nicotinamide adenine dinucleotide phosphate (reduced); G6PD, glucose 6-phosphate dehydrogenase; PGD, phosphogluconate dehydrogenase; SREBP: Sterol regulatory element binding proteins; NADK, NAD kinase.
